Oxidative Phosphorylation in an organism that the file does not name
Subsystem of Published model iRS605_fixed, a genome-scale metabolic model of an organism that the file does not name. It holds 11 reactions.
The model file names no subsystems; reactions are grouped by the subsystem or pathway that their identifiers have in BiGG, VMH, KEGG or MetaCyc, so a group may be only a fragment of its pathway.

1. ATP synthase (four protons for one ATP), EC 3.6.3.14
   ADP [cytosol] + 4 H+ [extracellular space] + Phosphate [cytosol] <-> ATP [cytosol] + H2O [cytosol] + 3 H+ [cytosol]

2. cytochrome oxidase bd (ubiquinol-8: 2 protons)
   2 H+ [cytosol] + 0.5 O2 [cytosol] + Ubiquinol-8 [cytosol] -> H2O [cytosol] + 2 H+ [extracellular space] + Ubiquinone-8 [cytosol]

3. cytochrome oxidase bo3 (ubiquinol-8: 2.5 protons)
   2.5 H+ [cytosol] + 0.5 O2 [cytosol] + Ubiquinol-8 [cytosol] -> H2O [cytosol] + 2.5 H+ [extracellular space] + Ubiquinone-8 [cytosol]

4. formate dehydrogenase (quinone-8: 2 protons), EC 1.2.2.1
   Formate [cytosol] + 3 H+ [cytosol] + Ubiquinone-8 [cytosol] -> CO2 [cytosol] + 2 H+ [extracellular space] + Ubiquinol-8 [cytosol]

5. Glucose dehydrogenase (ubiquinone-8 as acceptor)
   D-Glucose [extracellular space] + H2O [extracellular space] + Ubiquinone-8 [cytosol] -> D-Gluconate [extracellular space] + H+ [extracellular space] + Ubiquinol-8 [cytosol]

6. D-lactate dehydrogenase
   D-Lactate + Ubiquinone-8 -> Pyruvate + Ubiquinol-8  (cytosol)

7. NADH dehydrogenase (Menaquinone 7 & 2 protons)
   3 H+ [cytosol] + Menaquinone 7 [cytosol] + NADH [cytosol] -> 2 H+ [extracellular space] + Menaquinol 7 [cytosol] + NAD+ [cytosol]

8. NADH dehydrogenase (menaquinone-8 & 2 protons), EC 1.6.5.3
   3 H+ [cytosol] + Menaquinone 8 [cytosol] + NADH [cytosol] -> 2 H+ [extracellular space] + Menaquinol 8 [cytosol] + NAD+ [cytosol]

9. NADH dehydrogenase (demethylmenaquinone-8 & 2.8 protons), EC 1.6.5.3
   2-Demethylmenaquinone 8 [cytosol] + 3.8 H+ [cytosol] + NADH [cytosol] -> 2-Demethylmenaquinol 8 [cytosol] + 2.8 H+ [extracellular space] + NAD+ [cytosol]

10. succinate dehyrdogenase
   FADH2 + Ubiquinone-8 <-> FAD + Ubiquinol-8  (cytosol)

11. thioredoxin reductase (NADPH), EC 1.6.4.5, 1.8.1.9
   H+ + NADPH + Oxidized thioredoxin -> NADP+ + Reduced thioredoxin  (cytosol)